Reaction class: C2c-C5a:N2a+*-*+O5a:N1a+N1b-N1a+N1b
KEGG reaction class RC00177 (atom-type changes at the reaction centre, the different atoms and the matched atoms)

Substrate-product pairs:
L-Arginine / L-Citrulline
Agmatine / N-Carbamoylputrescine
Protein-L-arginine / Protein L-citrulline

Reactions:
L-Arginine + H2O <=> L-Citrulline + Ammonia (R00552)
2 L-Arginine + 4 Oxygen + 3 NADPH + 3 H+ <=> 2 Nitric oxide + 2 L-Citrulline + 3 NADP+ + 4 H2O (R00557)
Agmatine + H2O <=> N-Carbamoylputrescine + Ammonia (R01416)
Protein-L-arginine + H2O <=> Protein L-citrulline + Ammonia (R02621)
2 L-Arginine + 3 NADH + 3 H+ + 4 Oxygen <=> 2 L-Citrulline + 2 Nitric oxide + 3 NAD+ + 4 H2O (R10106)
2 L-Arginine + 3 Reduced flavodoxin + 4 Oxygen <=> 2 L-Citrulline + 2 Nitric oxide + 3 Oxidized flavodoxin + 4 H2O (R11711)

Pathways:
Arginine biosynthesis (rn00220)
Arginine and proline metabolism (rn00330)
Metabolic pathways (rn01100)
Biosynthesis of secondary metabolites (rn01110)

Orthologs:
nitric-oxide synthase, bacterial [EC:1.14.14.47] (K00491)
arginine deiminase [EC:3.5.3.6] (K01478)
agmatine deiminase [EC:3.5.3.12] (K10536)
nitric-oxide synthase, brain [EC:1.14.13.39] (K13240)
nitric-oxide synthase, inducible [EC:1.14.13.39] (K13241)
nitric-oxide synthase, endothelial [EC:1.14.13.39] (K13242)
nitric-oxide synthase, plant [EC:1.14.13.39] (K13427)
